Possible Homo sapiens genes, matched automatically to the figure's text: ASGR1, ITLN1, TGFB1, SPP1, CXXC1, SGPP1, SREBF2, HM13, PCSK9

Caption: SPP1 activates the TGF-β/SREBP2 signaling pathway, thus elevating the expression of PCSK9. By this mechanism, the mtDNA damage is induced and the subsequent atrial fibrosis is ultimately promoted.
Paper: Anti-fibrotic mechanism of SPP1 knockdown in atrial fibrosis associates with inhibited mitochondrial DNA damage and TGF-β/SREBP2/PCSK9 signaling. Xianfeng Du, et al. Cell Death Discov. 2022;8:246. PMC9068627, F8
Pathway figure: Molecular mechanism underlying the role of SPP1 in atrial fibrosis
